A mathematical model (Saccharomyces cerevisiae)

261. thymidylate synthase: 5,10-methylenetetrahydrofolate(2-) [intracellular] + dUMP [intracellular] <=> dihydrofolic acid [intracellular] + dTMP [intracellular]
   modifiers: 5,10-methylenetetrahydrofolate(2-) [intracellular], dihydrofolic acid [intracellular], dTMP [intracellular], dUMP [intracellular]
   rate = intracellular * function_261(Keq_r_1032, Vmax_r_1032, intracellular, kmp_s_0601r_1032, kmp_s_0619r_1032, kms_s_0307r_1032, kms_s_0624r_1032, s_0307, s_0601, s_0619, s_0624)
   with Keq_r_1032 = 1.1, Vmax_r_1032 = 0.015323, kmp_s_0601r_1032 = 0.549, kmp_s_0619r_1032 = 0.549, kms_s_0307r_1032 = 0.549, kms_s_0624r_1032 = 0.549
   GENE_ASSOCIATION:YOR074C
262. transaldolase: D-erythrose 4-phosphate(2-) [intracellular] + D-fructose 6-phosphate [intracellular] <=> glyceraldehyde 3-phosphate [intracellular] + sedoheptulose 7-phosphate [intracellular]
   modifiers: D-erythrose 4-phosphate(2-) [intracellular], D-fructose 6-phosphate [intracellular], glyceraldehyde 3-phosphate [intracellular], sedoheptulose 7-phosphate [intracellular]
   rate = intracellular * function_262(Keq_r_1035, Vmax_r_1035, intracellular, kmp_s_0731r_1035, kmp_s_1304r_1035, kms_s_0533r_1035, kms_s_0539r_1035, s_0533, s_0539, s_0731, s_1304)
   with Keq_r_1035 = 0.459088, Vmax_r_1035 = 0.14014, kmp_s_0731r_1035 = 0.0436363, kmp_s_1304r_1035 = 0.549, kms_s_0533r_1035 = 0.549, kms_s_0539r_1035 = 0.104555
   GENE_ASSOCIATION:YLR354C
263. transketolase: glyceraldehyde 3-phosphate [intracellular] + sedoheptulose 7-phosphate [intracellular] <=> alpha-D-ribose 5-phosphate [intracellular] + D-xylulose 5-phosphate [intracellular]
   modifiers: alpha-D-ribose 5-phosphate [intracellular], D-xylulose 5-phosphate [intracellular], glyceraldehyde 3-phosphate [intracellular], sedoheptulose 7-phosphate [intracellular]
   rate = intracellular * function_263(Keq_r_1036, Vmax_r_1036, intracellular, kmp_s_0427r_1036, kmp_s_0561r_1036, kms_s_0731r_1036, kms_s_1304r_1036, s_0427, s_0561, s_0731, s_1304)
   with Keq_r_1036 = 13.8394, Vmax_r_1036 = 0.14014, kmp_s_0427r_1036 = 0.549, kmp_s_0561r_1036 = 0.549, kms_s_0731r_1036 = 0.0436363, kms_s_1304r_1036 = 0.549
   GENE_ASSOCIATION:(YBR117C or YPR074C)
264. transketolase_2: D-fructose 6-phosphate [intracellular] + glyceraldehyde 3-phosphate [intracellular] <=> D-erythrose 4-phosphate(2-) [intracellular] + D-xylulose 5-phosphate [intracellular]
   modifiers: D-erythrose 4-phosphate(2-) [intracellular], D-fructose 6-phosphate [intracellular], D-xylulose 5-phosphate [intracellular], glyceraldehyde 3-phosphate [intracellular]
   rate = intracellular * function_264(Keq_r_1037, Vmax_r_1037, intracellular, kmp_s_0533r_1037, kmp_s_0561r_1037, kms_s_0539r_1037, kms_s_0731r_1037, s_0533, s_0539, s_0561, s_0731)
   with Keq_r_1037 = 72.6682, Vmax_r_1037 = 1.1627, kmp_s_0533r_1037 = 0.549, kmp_s_0561r_1037 = 0.549, kms_s_0539r_1037 = 0.104555, kms_s_0731r_1037 = 0.0436363
   GENE_ASSOCIATION:(YBR117C or YPR074C)
265. trehalose-phosphatase: alpha,alpha-trehalose 6-phosphate [intracellular] + water [intracellular] <=> alpha,alpha-trehalose [intracellular] + phosphate [intracellular]
   modifiers: alpha,alpha-trehalose [intracellular], alpha,alpha-trehalose 6-phosphate [intracellular], phosphate [intracellular], water [intracellular]
   rate = intracellular * function_265(Keq_r_1038, Vmax_r_1038, intracellular, kmp_s_0416r_1038, kmp_s_1207r_1038, kms_s_0419r_1038, kms_s_1434_br_1038, s_0416, s_0419, s_1207, s_1434_b)
   with Keq_r_1038 = 1.1, Vmax_r_1038 = 0.1001, kmp_s_0416r_1038 = 0.549, kmp_s_1207r_1038 = 0.549, kms_s_0419r_1038 = 0.549, kms_s_1434_br_1038 = 0.549
   GENE_ASSOCIATION:YDR074W
266. triacylglycerol lipase: triglyceride [intracellular] + water [intracellular] <=> diglyceride [intracellular] + fatty acid [intracellular]
   modifiers: diglyceride [intracellular], fatty acid [intracellular], triglyceride [intracellular], water [intracellular]
   rate = intracellular * function_266(Keq_r_1040, Vmax_r_1040, intracellular, kmp_s_0596r_1040, kmp_s_0663r_1040, kms_s_1399r_1040, kms_s_1434_br_1040, s_0596, s_0663, s_1399, s_1434_b)
   with Keq_r_1040 = 1.1, Vmax_r_1040 = 0.0043505, kmp_s_0596r_1040 = 0.549, kmp_s_0663r_1040 = 0.549, kms_s_1399r_1040 = 0.549, kms_s_1434_br_1040 = 0.549
   GENE_ASSOCIATION:(YKR089C or YMR313C or YOR081C)
267. triose-phosphate isomerase: glycerone phosphate [intracellular] <=> glyceraldehyde 3-phosphate [intracellular]
   modifiers: glyceraldehyde 3-phosphate [intracellular], glycerone phosphate [intracellular]
   rate = intracellular * function_267(Keq_r_1041, Vmax_r_1041, intracellular, kmp_s_0731r_1041, kms_s_0735r_1041, s_0731, s_0735)
   with Keq_r_1041 = 0.0797509, Vmax_r_1041 = 20.559, kmp_s_0731r_1041 = 0.0436363, kms_s_0735r_1041 = 0.601873
   GENE_ASSOCIATION:YDR050C
268. tryptophan synthase (indoleglycerol phosphate): 1-C-(indol-3-yl)glycerol 3-phosphate [intracellular] + L-serine [intracellular] <=> glyceraldehyde 3-phosphate [intracellular] + L-tryptophan [intracellular] + water [intracellular]
   modifiers: 1-C-(indol-3-yl)glycerol 3-phosphate [intracellular], glyceraldehyde 3-phosphate [intracellular], L-serine [intracellular], L-tryptophan [intracellular], water [intracellular]
   rate = intracellular * function_268(Keq_r_1042, Vmax_r_1042, intracellular, kmp_s_0731r_1042, kmp_s_0952r_1042, kmp_s_1434_br_1042, kms_s_0088r_1042, kms_s_0943r_1042, s_0088, s_0731, s_0943, s_0952, s_1434_b)
   with Keq_r_1042 = 0.0874316, Vmax_r_1042 = 0.187549, kmp_s_0731r_1042 = 0.0436363, kmp_s_0952r_1042 = 1, kmp_s_1434_br_1042 = 0.549, kms_s_0088r_1042 = 0.549, kms_s_0943r_1042 = 0.549
   GENE_ASSOCIATION:YGL026C
269. tyrosine transaminase: 3-(4-hydroxyphenyl)pyruvate [intracellular] + L-glutamate [intracellular] <=> 2-oxoglutarate [intracellular] + L-tyrosine [intracellular]
   modifiers: 2-oxoglutarate [intracellular], 3-(4-hydroxyphenyl)pyruvate [intracellular], L-glutamate [intracellular], L-tyrosine [intracellular]
   rate = intracellular * function_269(Keq_r_1050, Vmax_r_1050, intracellular, kmp_s_0185r_1050, kmp_s_0955r_1050, kms_s_0209r_1050, kms_s_0899r_1050, s_0185, s_0209, s_0899, s_0955)
   with Keq_r_1050 = 1.1, Vmax_r_1050 = 0.41272, kmp_s_0185r_1050 = 0.549, kmp_s_0955r_1050 = 0.549, kms_s_0209r_1050 = 0.549, kms_s_0899r_1050 = 0.549
   GENE_ASSOCIATION:(YGL202W or YHR137W) or YKL106W or YLR027C
270. UMP kinase: ATP [intracellular] + UMP [intracellular] <=> ADP [intracellular] + UDP [intracellular]
   modifiers: ADP [intracellular], ATP [intracellular], UDP [intracellular], UMP [intracellular]
   rate = intracellular * function_270(Keq_r_1059, Vmax_r_1059, intracellular, kmp_s_0400r_1059, kmp_s_1411r_1059, kms_s_0446r_1059, kms_s_1417r_1059, s_0400, s_0446, s_1411, s_1417)
   with Keq_r_1059 = 1.73154, Vmax_r_1059 = 0.23947, kmp_s_0400r_1059 = 1.71907, kmp_s_1411r_1059 = 0.549, kms_s_0446r_1059 = 1.09208, kms_s_1417r_1059 = 0.549
   GENE_ASSOCIATION:YKL024C
271. uridylate kinase (dUMP): ADP [intracellular] + dUDP [intracellular] <=> ATP [intracellular] + dUMP [intracellular]
   modifiers: ADP [intracellular], ATP [intracellular], dUDP [intracellular], dUMP [intracellular]
   rate = intracellular * function_271(Keq_r_1066, Vmax_r_1066, intracellular, kmp_s_0446r_1066, kmp_s_0624r_1066, kms_s_0400r_1066, kms_s_0622r_1066, s_0400, s_0446, s_0622, s_0624)
   with Keq_r_1066 = 0.698801, Vmax_r_1066 = 0.025718, kmp_s_0446r_1066 = 1.09208, kmp_s_0624r_1066 = 0.549, kms_s_0400r_1066 = 1.71907, kms_s_0622r_1066 = 0.549
   GENE_ASSOCIATION:YKL024C
272. UTP-glucose-1-phosphate uridylyltransferase: D-glucose 1-phosphate [intracellular] + H+ [intracellular] + UTP [intracellular] <=> diphosphate [intracellular] + UDP-D-glucose [intracellular]
   modifiers: D-glucose 1-phosphate [intracellular], diphosphate [intracellular], H+ [intracellular], UDP-D-glucose [intracellular], UTP [intracellular]
   rate = intracellular * function_272(Keq_r_1072, Vmax_r_1072, intracellular, kmp_s_0605r_1072, kmp_s_1415r_1072, kms_s_0549r_1072, kms_s_0763_br_1072, kms_s_1430r_1072, s_0549, s_0605, s_0763_b, s_1415, s_1430)
   with Keq_r_1072 = 2.00364, Vmax_r_1072 = 11.2651, kmp_s_0605r_1072 = 0.549, kmp_s_1415r_1072 = 0.549, kms_s_0549r_1072 = 0.549, kms_s_0763_br_1072 = 0.549, kms_s_1430r_1072 = 0.549
   GENE_ASSOCIATION:YKL035W
273. valine transaminase: 3-methyl-2-oxobutanoate [intracellular] + L-glutamate [intracellular] <=> 2-oxoglutarate [intracellular] + L-valine [intracellular]
   modifiers: 2-oxoglutarate [intracellular], 3-methyl-2-oxobutanoate [intracellular], L-glutamate [intracellular], L-valine [intracellular]
   rate = intracellular * function_273(Keq_r_1073, Vmax_r_1073, intracellular, kmp_s_0185r_1073, kmp_s_0960r_1073, kms_s_0238r_1073, kms_s_0899r_1073, s_0185, s_0238, s_0899, s_0960)
   with Keq_r_1073 = 2.00364, Vmax_r_1073 = 1.1011, kmp_s_0185r_1073 = 0.549, kmp_s_0960r_1073 = 1, kms_s_0238r_1073 = 0.549, kms_s_0899r_1073 = 0.549
   GENE_ASSOCIATION:YJR148W or YHR208W
274. ammonia transport: ammonium [extracellular] <=> ammonium [intracellular]
   modifiers: ammonium [intracellular], ammonium [extracellular]
   rate = function_274(Keq_r_1157, Vmax_r_1157, kmp_s_0430r_1157, kms_s_0431_br_1157, s_0430, s_0431_b)
   with Keq_r_1157 = 1, Vmax_r_1157 = 0.964941, kmp_s_0430r_1157 = 0.549, kms_s_0431_br_1157 = 38
   GENE_ASSOCIATION:(YDR384C or YGR121C or YNL142W or YPR138C)
275. CO2 transport: carbon dioxide [intracellular] <=> carbon dioxide [extracellular]
   modifiers: carbon dioxide [intracellular], carbon dioxide [extracellular]
   rate = function_275(Keq_r_1194, Vmax_r_1194, kmp_s_0472_br_1194, kms_s_0470r_1194, s_0470, s_0472_b)
   with Keq_r_1194 = 1, Vmax_r_1194 = 2.37902, kmp_s_0472_br_1194 = 1e-05, kms_s_0470r_1194 = 1
   GENE_ASSOCIATION:
276. ethanol transport: ethanol [intracellular] <=> ethanol [extracellular]
   modifiers: ethanol [intracellular], ethanol [extracellular]
   rate = function_276(Keq_r_1247, Vmax_r_1247, kmp_s_0651_br_1247, kms_s_0650r_1247, s_0650, s_0651_b)
   with Keq_r_1247 = 1, Vmax_r_1247 = 4.81765, kmp_s_0651_br_1247 = 24.5, kms_s_0650r_1247 = 50
   GENE_ASSOCIATION:
277. glucose transport: D-glucose [extracellular] <=> D-glucose [intracellular]
   modifiers: D-glucose [intracellular], D-glucose [extracellular]
   rate = function_277(Keq_r_1293, Vmax_r_1293, kmp_s_0545r_1293, kms_s_0547_br_1293, s_0545, s_0547_b)
   with Keq_r_1293 = 1, Vmax_r_1293 = 2.36101, kmp_s_0545r_1293 = 0.0987587, kms_s_0547_br_1293 = 11.1
   GENE_ASSOCIATION:(YDL245C or YDR342C or YDR343C or YDR345C or YDR536W or YEL069C or YFL011W or YHR092C or YHR094C or YHR096C or YJL214W or YJL219W or YJR158W or YLR081W or YMR011W or YNR072W or YOL156W)
278. O2 transport: oxygen [extracellular] <=> oxygen [intracellular]
   modifiers: oxygen [intracellular], oxygen [extracellular]
   rate = function_278(Keq_r_1435, Vmax_r_1435, kmp_s_1160r_1435, kms_s_1162_br_1435, s_1160, s_1162_b)
   with Keq_r_1435 = 1, Vmax_r_1435 = 0.0232306, kmp_s_1160r_1435 = 0.549, kms_s_1162_br_1435 = 24.5
   GENE_ASSOCIATION:
279. phosphate transport: H+ [extracellular] + phosphate [extracellular] <=> H+ [intracellular] + phosphate [intracellular]
   modifiers: H+ [intracellular], H+ [extracellular], phosphate [intracellular], phosphate [extracellular]
   rate = function_279(Keq_r_1461, Vmax_r_1461, kmp_s_0763_br_1461, kmp_s_1207r_1461, kms_s_0766_br_1461, kms_s_1209_br_1461, s_0763_b, s_0766_b, s_1207, s_1209_b)
   with Keq_r_1461 = 1, Vmax_r_1461 = 0.0925906, kmp_s_0763_br_1461 = 0.549, kmp_s_1207r_1461 = 0.549, kms_s_0766_br_1461 = 0.1, kms_s_1209_br_1461 = 24.5
   GENE_ASSOCIATION:(YBR296C or YCR037C or YJL198W or YML123C or YNR013C)
280. succinate transport: H+ [intracellular] + succinate(2-) [intracellular] <=> H+ [extracellular] + succinate(2-) [extracellular]
   modifiers: H+ [intracellular], H+ [extracellular], succinate(2-) [intracellular], succinate(2-) [extracellular]
   rate = function_280(Keq_r_1503, Vmax_r_1503, kmp_s_0766_br_1503, kmp_s_1339_br_1503, kms_s_0763_br_1503, kms_s_1338r_1503, s_0763_b, s_0766_b, s_1338, s_1339_b)
   with Keq_r_1503 = 1, Vmax_r_1503 = 0.840147, kmp_s_0766_br_1503 = 0.1, kmp_s_1339_br_1503 = 1, kms_s_0763_br_1503 = 0.549, kms_s_1338r_1503 = 0.549
   GENE_ASSOCIATION:
281. sulfate uniport: sulphate [extracellular] <=> sulphate [intracellular]
   modifiers: sulphate [intracellular], sulphate [extracellular]
   rate = function_281(Keq_r_1507, Vmax_r_1507, kmp_s_1347r_1507, kms_s_1348_br_1507, s_1347, s_1348_b)
   with Keq_r_1507 = 1, Vmax_r_1507 = 0.0190579, kmp_s_1347r_1507 = 0.549, kms_s_1348_br_1507 = 42.2
   GENE_ASSOCIATION:(YBR294W or YLR092W)
282. isa acyl-CoA: succinyl-CoA [intracellular] => acyl-CoA [intracellular]
   modifiers: acyl-CoA [intracellular], succinyl-CoA [intracellular]
   rate = intracellular * function_282(Keq_r_1672, Vmax_r_1672, intracellular, kmp_s_0386r_1672, kms_s_1342r_1672, s_0386, s_1342)
   with Keq_r_1672 = 1.1, Vmax_r_1672 = 0.026268, kmp_s_0386r_1672 = 0.549, kms_s_1342r_1672 = 0.549
   GENE_ASSOCIATION:
283. biomass production: 1.1358 (1->3)-beta-D-glucan [intracellular] + 0.023371 alpha,alpha-trehalose [intracellular] + 0.051 AMP [intracellular] + 59.276 ATP [intracellular] + 0.05 CMP [intracellular] + 0.003587 dAMP [intracellular] + 0.002432 dCMP [intracellular] + 0.002432 dGMP [intracellular] + 0.003587 dTMP [intracellular] + 0.32518 glycine [intracellular] + 0.51852 glycogen [intracellular] + 0.051 GMP [intracellular] + 0.35734 L-alanine [intracellular] + 0.13579 L-arginine [intracellular] + 0.17152 L-asparagine [intracellular] + 0.17152 L-aspartate [intracellular] + 0.04288 L-cysteine [intracellular] + 0.268 L-glutamate [intracellular] + 0.268 L-glutamine [intracellular] + 0.075041 L-histidine [intracellular] + 0.17152 L-isoleucine [intracellular] + 0.25014 L-leucine [intracellular] + 0.23942 L-lysine [intracellular] + 0.050027 L-methionine [intracellular] + 0.11435 L-phenylalanine [intracellular] + 0.12864 L-proline [intracellular] + 0.25371 L-serine [intracellular] + 0.19653 L-threonine [intracellular] + 0.028 L-tryptophan [intracellular] + 0.096481 L-tyrosine [intracellular] + 0.25728 L-valine [intracellular] + lipid [intracellular] + 0.82099 mannan [intracellular] + 0.02 sulphate [intracellular] + 0.067 UMP [intracellular] + 0.0009 riboflavin [intracellular] => 59.276 ADP [intracellular] + biomass [intracellular] + 59.305 phosphate [intracellular]
   modifiers: D-glucose [extracellular], (1->3)-beta-D-glucan [intracellular], alpha,alpha-trehalose [intracellular], AMP [intracellular], ATP [intracellular], CMP [intracellular], dAMP [intracellular], dCMP [intracellular], dGMP [intracellular], dTMP [intracellular], glycine [intracellular], glycogen [intracellular], GMP [intracellular], L-alanine [intracellular], L-arginine [intracellular], L-asparagine [intracellular], L-aspartate [intracellular], L-cysteine [intracellular], L-glutamate [intracellular], L-glutamine [intracellular], L-histidine [intracellular], L-isoleucine [intracellular], L-leucine [intracellular], L-lysine [intracellular], L-methionine [intracellular], L-phenylalanine [intracellular], L-proline [intracellular], L-serine [intracellular], L-threonine [intracellular], L-tryptophan [intracellular], L-tyrosine [intracellular], L-valine [intracellular], lipid [intracellular], mannan [intracellular], riboflavin [intracellular], sulphate [intracellular], UMP [intracellular]
   rate = intracellular * function_283(V_o, a_s_0001r_1812, a_s_0416r_1812, a_s_0434r_1812, a_s_0446r_1812, a_s_0511r_1812, a_s_0564r_1812, a_s_0569r_1812, a_s_0593r_1812, a_s_0619r_1812, a_s_0740r_1812, a_s_0743r_1812, a_s_0752r_1812, a_s_0863r_1812, a_s_0873r_1812, a_s_0877r_1812, a_s_0881r_1812, a_s_0889r_1812, a_s_0899r_1812, a_s_0907r_1812, a_s_0911r_1812, a_s_0920r_1812, a_s_0925r_1812, a_s_0929r_1812, a_s_0933r_1812, a_s_0936r_1812, a_s_0939r_1812, a_s_0943r_1812, a_s_0949r_1812, a_s_0952r_1812, a_s_0955r_1812, a_s_0960r_1812, a_s_1000r_1812, a_s_1011r_1812, a_s_1283r_1812, a_s_1347r_1812, a_s_1417r_1812, intracellular, s_0001, s_0001_or_1812, s_0416, s_0416_or_1812, s_0434, s_0434_or_1812, s_0446, s_0446_or_1812, s_0511, s_0511_or_1812, s_0564, s_0564_or_1812, s_0569, s_0569_or_1812, s_0593, s_0593_or_1812, s_0619, s_0619_or_1812, s_0740, s_0740_or_1812, s_0743, s_0743_or_1812, s_0752, s_0752_or_1812, s_0863, s_0863_or_1812, s_0873, s_0873_or_1812, s_0877, s_0877_or_1812, s_0881, s_0881_or_1812, s_0889, s_0889_or_1812, s_0899, s_0899_or_1812, s_0907, s_0907_or_1812, s_0911, s_0911_or_1812, s_0920, s_0920_or_1812, s_0925, s_0925_or_1812, s_0929, s_0929_or_1812, s_0933, s_0933_or_1812, s_0936, s_0936_or_1812, s_0939, s_0939_or_1812, s_0943, s_0943_or_1812, s_0949, s_0949_or_1812, s_0952, s_0952_or_1812, s_0955, s_0955_or_1812, s_0960, s_0960_or_1812, s_1000, s_1000_or_1812, s_1011, s_1011_or_1812, s_1283, s_1283_or_1812, s_1347, s_1347_or_1812, s_1417, s_1417_or_1812, zero_flux)
   with V_o = 0.0555, a_s_0001r_1812 = 1.1358, a_s_0416r_1812 = 0.023371, a_s_0434r_1812 = 0.051, a_s_0446r_1812 = 59.276, a_s_0511r_1812 = 0.05, a_s_0564r_1812 = 0.003587, a_s_0569r_1812 = 0.002432, a_s_0593r_1812 = 0.002432, a_s_0619r_1812 = 0.003587, a_s_0740r_1812 = 0.32518, a_s_0743r_1812 = 0.51852, a_s_0752r_1812 = 0.051, a_s_0863r_1812 = 0.35734, a_s_0873r_1812 = 0.13579, a_s_0877r_1812 = 0.17152, a_s_0881r_1812 = 0.17152, a_s_0889r_1812 = 0.04288, a_s_0899r_1812 = 0.268, a_s_0907r_1812 = 0.268, a_s_0911r_1812 = 0.075041, a_s_0920r_1812 = 0.17152, a_s_0925r_1812 = 0.25014, a_s_0929r_1812 = 0.23942, a_s_0933r_1812 = 0.050027, a_s_0936r_1812 = 0.11435, a_s_0939r_1812 = 0.12864, a_s_0943r_1812 = 0.25371, a_s_0949r_1812 = 0.19653, a_s_0952r_1812 = 0.028, a_s_0955r_1812 = 0.096481, a_s_0960r_1812 = 0.25728, a_s_1000r_1812 = 1, a_s_1011r_1812 = 0.82099, a_s_1283r_1812 = 0.0009, a_s_1347r_1812 = 0.02, a_s_1417r_1812 = 0.067, s_0001_or_1812 = 0.549, s_0416_or_1812 = 0.549, s_0434_or_1812 = 1.25956, s_0446_or_1812 = 1.09208, s_0511_or_1812 = 0.549, s_0564_or_1812 = 0.549, s_0569_or_1812 = 0.549, s_0593_or_1812 = 0.549, s_0619_or_1812 = 0.549, s_0740_or_1812 = 0.549, s_0743_or_1812 = 0.549, s_0752_or_1812 = 0.549, s_0863_or_1812 = 0.549, s_0873_or_1812 = 0.549, s_0877_or_1812 = 0.549, s_0881_or_1812 = 0.549, s_0889_or_1812 = 0.549, s_0899_or_1812 = 0.549, s_0907_or_1812 = 0.549, s_0911_or_1812 = 0.549, s_0920_or_1812 = 0.549, s_0925_or_1812 = 0.549, s_0929_or_1812 = 0.549, s_0933_or_1812 = 0.549, s_0936_or_1812 = 0.549, s_0939_or_1812 = 0.549, s_0943_or_1812 = 0.549, s_0949_or_1812 = 1, s_0952_or_1812 = 1, s_0955_or_1812 = 0.549, s_0960_or_1812 = 1, s_1000_or_1812 = 0.549, s_1011_or_1812 = 0.549, s_1283_or_1812 = 0.549, s_1347_or_1812 = 0.549, s_1417_or_1812 = 0.549, zero_flux = 0
   GENE_ASSOCIATION:
284. growth: biomass [intracellular] => biomass [extracellular]
   modifiers: D-glucose [extracellular], biomass [intracellular]
   rate = function_284(V_o, a_s_0463r_1814, s_0463, s_0463_or_1814, zero_flux)
   with V_o = 0.0555, a_s_0463r_1814 = 1, s_0463_or_1814 = 0.549, zero_flux = 0
   GENE_ASSOCIATION:
285. lipid production: 0.001531 1-phosphatidyl-1D-myo-inositol [intracellular] + 5.6e-05 14-demethyllanosterol [intracellular] + 9.6e-05 episterol [intracellular] + 0.000125 ergosta-5,7,22,24(28)-tetraen-3beta-ol [intracellular] + 0.005603 ergosterol [intracellular] + 0.000812 ergosterol ester [intracellular] + 0.000206 fatty acid [intracellular] + 0.000114 fecosterol [intracellular] + 0.000417 inositol phosphomannosylinositol phosphoceramide [intracellular] + 3.2e-05 lanosterol [intracellular] + 0.000373 phosphatidyl-L-serine [intracellular] + 0.002884 phosphatidylcholine [intracellular] + 0.000697 phosphatidylethanolamine [intracellular] + 0.000781 triglyceride [intracellular] + 1.5e-05 zymosterol [intracellular] => lipid [intracellular]
   modifiers: D-glucose [extracellular], 1-phosphatidyl-1D-myo-inositol [intracellular], 14-demethyllanosterol [intracellular], episterol [intracellular], ergosta-5,7,22,24(28)-tetraen-3beta-ol [intracellular], ergosterol [intracellular], ergosterol ester [intracellular], fatty acid [intracellular], fecosterol [intracellular], inositol phosphomannosylinositol phosphoceramide [intracellular], lanosterol [intracellular], phosphatidyl-L-serine [intracellular], phosphatidylcholine [intracellular], phosphatidylethanolamine [intracellular], triglyceride [intracellular], zymosterol [intracellular]
   rate = intracellular * function_285(V_o, a_s_0090r_1816, a_s_0124r_1816, a_s_0627r_1816, a_s_0632r_1816, a_s_0635r_1816, a_s_0641r_1816, a_s_0663r_1816, a_s_0669r_1816, a_s_0824r_1816, a_s_0963r_1816, a_s_1219r_1816, a_s_1228r_1816, a_s_1233r_1816, a_s_1399r_1816, a_s_1447r_1816, intracellular, s_0090, s_0090_or_1816, s_0124, s_0124_or_1816, s_0627, s_0627_or_1816, s_0632, s_0632_or_1816, s_0635, s_0635_or_1816, s_0641, s_0641_or_1816, s_0663, s_0663_or_1816, s_0669, s_0669_or_1816, s_0824, s_0824_or_1816, s_0963, s_0963_or_1816, s_1219, s_1219_or_1816, s_1228, s_1228_or_1816, s_1233, s_1233_or_1816, s_1399, s_1399_or_1816, s_1447, s_1447_or_1816, zero_flux)
   with V_o = 0.0555, a_s_0090r_1816 = 0.001531, a_s_0124r_1816 = 5.6e-05, a_s_0627r_1816 = 9.6e-05, a_s_0632r_1816 = 0.000125, a_s_0635r_1816 = 0.005603, a_s_0641r_1816 = 0.000812, a_s_0663r_1816 = 0.000206, a_s_0669r_1816 = 0.000114, a_s_0824r_1816 = 0.000417, a_s_0963r_1816 = 3.2e-05, a_s_1219r_1816 = 0.000373, a_s_1228r_1816 = 0.002884, a_s_1233r_1816 = 0.000697, a_s_1399r_1816 = 0.000781, a_s_1447r_1816 = 1.5e-05, s_0090_or_1816 = 0.549, s_0124_or_1816 = 0.549, s_0627_or_1816 = 0.549, s_0632_or_1816 = 0.549, s_0635_or_1816 = 0.549, s_0641_or_1816 = 0.549, s_0663_or_1816 = 0.549, s_0669_or_1816 = 0.549, s_0824_or_1816 = 0.549, s_0963_or_1816 = 0.549, s_1219_or_1816 = 0.549, s_1228_or_1816 = 0.549, s_1233_or_1816 = 0.549, s_1399_or_1816 = 0.549, s_1447_or_1816 = 0.549, zero_flux = 0
   GENE_ASSOCIATION:

Functions
- MAX(a, b) = {a if a >= b; otherwise b}
- function_36(Keq_r_0159, Vmax_r_0159, intracellular, kmp_s_0393r_0159, kmp_s_0917r_0159, kms_s_1290r_0159, kms_s_1434_br_0159, s_0393, s_0917, s_1290, s_1434_b) = Vmax_r_0159 * (1 / kms_s_1290r_0159)^1 * (1 / kms_s_1434_br_0159)^1 * (s_1290^1 * s_1434_b^1 - s_0393^1 * s_0917^1 / Keq_r_0159) / ((1 + s_1290 / kms_s_1290r_0159) * (1 + s_1434_b / kms_s_1434_br_0159) + (1 + s_0393 / kmp_s_0393r_0159) * (1 + s_0917 / kmp_s_0917r_0159) - 1) / intracellular
- function_37(Keq_r_0163, Vmax_r_0163, intracellular, kmp_s_0434r_0163, kmp_s_0446r_0163, kms_s_0400r_0163, s_0400, s_0434, s_0446) = Vmax_r_0163 * (1 / kms_s_0400r_0163)^2 * (s_0400^2 - s_0434^1 * s_0446^1 / Keq_r_0163) / (1 + s_0400 / kms_s_0400r_0163 + (1 + s_0434 / kmp_s_0434r_0163) * (1 + s_0446 / kmp_s_0446r_0163) - 1) / intracellular
- function_38(Keq_r_0165, Vmax_r_0165, intracellular, kmp_s_0434r_0165, kmp_s_0755r_0165, kms_s_0400r_0165, kms_s_0706r_0165, s_0400, s_0434, s_0706, s_0755) = Vmax_r_0165 * (1 / kms_s_0400r_0165)^1 * (1 / kms_s_0706r_0165)^1 * (s_0400^1 * s_0706^1 - s_0434^1 * s_0755^1 / Keq_r_0165) / ((1 + s_0400 / kms_s_0400r_0165) * (1 + s_0706 / kms_s_0706r_0165) + (1 + s_0434 / kmp_s_0434r_0165) * (1 + s_0755 / kmp_s_0755r_0165) - 1) / intracellular
- function_39(Keq_r_0169, Vmax_r_0169, intracellular, kmp_s_0317r_0169, kmp_s_0692r_0169, kms_s_0009r_0169, s_0009, s_0317, s_0692) = Vmax_r_0169 * (1 / kms_s_0009r_0169)^1 * (s_0009^1 - s_0317^1 * s_0692^1 / Keq_r_0169) / (1 + s_0009 / kms_s_0009r_0169 + (1 + s_0317 / kmp_s_0317r_0169) * (1 + s_0692 / kmp_s_0692r_0169) - 1) / intracellular
- function_40(Keq_r_0170, Vmax_r_0170, intracellular, kmp_s_0706r_0170, kmp_s_0763_br_0170, kmp_s_1053r_0170, kmp_s_1207r_0170, kms_s_0755r_0170, kms_s_0816r_0170, kms_s_0881r_0170, s_0706, s_0755, s_0763_b, s_0816, s_0881, s_1053, s_1207) = Vmax_r_0170 * (1 / kms_s_0755r_0170)^1 * (1 / kms_s_0816r_0170)^1 * (1 / kms_s_0881r_0170)^1 * (s_0755^1 * s_0816^1 * s_0881^1 - s_0706^1 * s_0763_b^2 * s_1053^1 * s_1207^1 / Keq_r_0170) / ((1 + s_0755 / kms_s_0755r_0170) * (1 + s_0816 / kms_s_0816r_0170) * (1 + s_0881 / kms_s_0881r_0170) + (1 + s_0706 / kmp_s_0706r_0170) * (1 + s_0763_b / kmp_s_0763_br_0170) * (1 + s_1053 / kmp_s_1053r_0170) * (1 + s_1207 / kmp_s_1207r_0170) - 1) / intracellular
- function_41(Keq_r_0171, Vmax_r_0171, intracellular, kmp_s_0434r_0171, kmp_s_0692r_0171, kms_s_1053r_0171, s_0434, s_0692, s_1053) = Vmax_r_0171 * (1 / kms_s_1053r_0171)^1 * (s_1053^1 - s_0434^1 * s_0692^1 / Keq_r_0171) / (1 + s_1053 / kms_s_1053r_0171 + (1 + s_0434 / kmp_s_0434r_0171) * (1 + s_0692 / kmp_s_0692r_0171) - 1) / intracellular
- function_42(Keq_r_0172, Vmax_r_0172, intracellular, kmp_s_0206r_0172, kmp_s_0400r_0172, kmp_s_0763_br_0172, kms_s_0304r_0172, kms_s_0446r_0172, s_0206, s_0304, s_0400, s_0446, s_0763_b) = Vmax_r_0172 * (1 / kms_s_0304r_0172)^1 * (1 / kms_s_0446r_0172)^1 * (s_0304^1 * s_0446^1 - s_0206^1 * s_0400^1 * s_0763_b^1 / Keq_r_0172) / ((1 + s_0304 / kms_s_0304r_0172) * (1 + s_0446 / kms_s_0446r_0172) + (1 + s_0206 / kmp_s_0206r_0172) * (1 + s_0400 / kmp_s_0400r_0172) * (1 + s_0763_b / kmp_s_0763_br_0172) - 1) / intracellular
- function_43(Keq_r_0174, Vmax_r_0174, intracellular, kmp_s_0740r_0174, kmp_s_1277r_0174, kms_s_0749r_0174, kms_s_0863r_0174, s_0740, s_0749, s_0863, s_1277) = Vmax_r_0174 * (1 / kms_s_0749r_0174)^1 * (1 / kms_s_0863r_0174)^1 * (s_0749^1 * s_0863^1 - s_0740^1 * s_1277^1 / Keq_r_0174) / ((1 + s_0749 / kms_s_0749r_0174) * (1 + s_0863 / kms_s_0863r_0174) + (1 + s_0740 / kmp_s_0740r_0174) * (1 + s_1277 / kmp_s_1277r_0174) - 1) / intracellular
- function_44(Keq_r_0183, Vmax_r_0183, intracellular, kmp_s_0650r_0183, kmp_s_1082r_0183, kms_s_0366r_0183, kms_s_0763_br_0183, kms_s_1087r_0183, s_0366, s_0650, s_0763_b, s_1082, s_1087) = Vmax_r_0183 * (1 / kms_s_0366r_0183)^1 * (1 / kms_s_0763_br_0183)^1 * (1 / kms_s_1087r_0183)^1 * (s_0366^1 * s_0763_b^1 * s_1087^1 - s_0650^1 * s_1082^1 / Keq_r_0183) / ((1 + s_0366 / kms_s_0366r_0183) * (1 + s_0763_b / kms_s_0763_br_0183) * (1 + s_1087 / kms_s_1087r_0183) + (1 + s_0650 / kmp_s_0650r_0183) * (1 + s_1082 / kmp_s_1082r_0183) - 1) / intracellular
- function_45(Keq_r_0191, Vmax_r_0191, intracellular, kmp_s_0369r_0191, kmp_s_0763_br_0191, kmp_s_1096r_0191, kms_s_0366r_0191, kms_s_1091r_0191, kms_s_1434_br_0191, s_0366, s_0369, s_0763_b, s_1091, s_1096, s_1434_b) = Vmax_r_0191 * (1 / kms_s_0366r_0191)^1 * (1 / kms_s_1091r_0191)^1 * (1 / kms_s_1434_br_0191)^1 * (s_0366^1 * s_1091^1 * s_1434_b^1 - s_0369^1 * s_0763_b^2 * s_1096^1 / Keq_r_0191) / ((1 + s_0366 / kms_s_0366r_0191) * (1 + s_1091 / kms_s_1091r_0191) * (1 + s_1434_b / kms_s_1434_br_0191) + (1 + s_0369 / kmp_s_0369r_0191) * (1 + s_0763_b / kmp_s_0763_br_0191) * (1 + s_1096 / kmp_s_1096r_0191) - 1) / intracellular
- function_47(Keq_r_0220, Vmax_r_0220, intracellular, kmp_s_0605r_0220, kmp_s_1066r_0220, kms_s_0331r_0220, kms_s_0439r_0220, s_0331, s_0439, s_0605, s_1066) = Vmax_r_0220 * (1 / kms_s_0331r_0220)^1 * (1 / kms_s_0439r_0220)^1 * (s_0331^1 * s_0439^1 - s_0605^1 * s_1066^1 / Keq_r_0220) / ((1 + s_0331 / kms_s_0331r_0220) * (1 + s_0439 / kms_s_0439r_0220) + (1 + s_0605 / kmp_s_0605r_0220) * (1 + s_1066 / kmp_s_1066r_0220) - 1) / intracellular
- function_48(Keq_r_0221, Vmax_r_0221, intracellular, kmp_s_0439r_0221, kmp_s_0763_br_0221, kmp_s_0899r_0221, kmp_s_1277r_0221, kms_s_0500r_0221, kms_s_0907r_0221, s_0439, s_0500, s_0763_b, s_0899, s_0907, s_1277) = Vmax_r_0221 * (1 / kms_s_0500r_0221)^1 * (1 / kms_s_0907r_0221)^1 * (s_0500^1 * s_0907^1 - s_0439^1 * s_0763_b^1 * s_0899^1 * s_1277^1 / Keq_r_0221) / ((1 + s_0500 / kms_s_0500r_0221) * (1 + s_0907 / kms_s_0907r_0221) + (1 + s_0439 / kmp_s_0439r_0221) * (1 + s_0763_b / kmp_s_0763_br_0221) * (1 + s_0899 / kmp_s_0899r_0221) * (1 + s_1277 / kmp_s_1277r_0221) - 1) / intracellular
- function_49(Keq_r_0225, Vmax_r_0225, intracellular, kmp_s_0692r_0225, kmp_s_0873r_0225, kms_s_0017r_0225, s_0017, s_0692, s_0873) = Vmax_r_0225 * (1 / kms_s_0017r_0225)^1 * (s_0017^1 - s_0692^1 * s_0873^1 / Keq_r_0225) / (1 + s_0017 / kms_s_0017r_0225 + (1 + s_0692 / kmp_s_0692r_0225) * (1 + s_0873 / kmp_s_0873r_0225) - 1) / intracellular
- function_50(Keq_r_0226, Vmax_r_0226, intracellular, kmp_s_0017r_0226, kmp_s_0434r_0226, kmp_s_0605r_0226, kmp_s_0763_br_0226, kms_s_0446r_0226, kms_s_0881r_0226, kms_s_0887r_0226, s_0017, s_0434, s_0446, s_0605, s_0763_b, s_0881, s_0887) = Vmax_r_0226 * (1 / kms_s_0446r_0226)^1 * (1 / kms_s_0881r_0226)^1 * (1 / kms_s_0887r_0226)^1 * (s_0446^1 * s_0881^1 * s_0887^1 - s_0017^1 * s_0434^1 * s_0605^1 * s_0763_b^1 / Keq_r_0226) / ((1 + s_0446 / kms_s_0446r_0226) * (1 + s_0881 / kms_s_0881r_0226) * (1 + s_0887 / kms_s_0887r_0226) + (1 + s_0017 / kmp_s_0017r_0226) * (1 + s_0434 / kmp_s_0434r_0226) * (1 + s_0605 / kmp_s_0605r_0226) * (1 + s_0763_b / kmp_s_0763_br_0226) - 1) / intracellular

This is Stanford2013 - Kinetic model of yeast metabolic network (regulation) (BioModels BIOMD0000000497).

Organism: Saccharomyces cerevisiae
Publication: PMID 24324546
Annotated as: GO:0008152, GO:1901576

Stanford2013 - Kinetic model of yeast metabolic network (standard)
Large-scale model construction based on a logical layering of data such as reaction fluxes, metabolite concentrations, and kinetic constants. This model is built with regulatory information.
This model is described in the article:
Systematic construction of kinetic models from genome-scale metabolic networks.
Stanford NJ, Lubitz T, Smallbone K, Klipp E, Mendes P, Liebermeister W.
PLoS ONE 2013; 8(11): e79195
Abstract:
The quantitative effects of environmental and genetic perturbations on metabolism can be studied in silico using kinetic models. We present a strategy for large-scale model construction based on a logical layering of data such as reaction fluxes, metabolite concentrations, and kinetic constants. The resulting models contain realistic standard rate laws and plausible parameters, adhere to the laws of thermodynamics, and reproduce a predefined steady state. These features have not been simultaneously achieved by previous workflows. We demonstrate the advantages and limitations of the workflow by translating the yeast consensus metabolic network into a kinetic model. Despite crudely selected data, the model shows realistic control behaviour, a stable dynamic, and realistic response to perturbations in extracellular glucose concentrations. The paper concludes by outlining how new data can continuously be fed into the workflow and how iterative model building can assist in directing experiments. (part 9 of 14)